An enzyme class
Reactions measured:
- S-Adenosyl-L-methionine + rRNA <-> S-Adenosyl-L-homocysteine + rRNA containing N6-methyladenine
- 2 S-Adenosyl-L-methionine + 23S rRNA <-> 2 S-Adenosyl-L-homocysteine + 23S rRNA containing N6-dimethyladenine
- S-Adenosyl-L-methionine + Adenine2085 in 23S rRNA <-> S-Adenosyl-L-homocysteine + N6-Methyladenine2085 in 23S rRNA

EC 2.1.1.184, 23S rRNA (adenine2085-N6)-dimethyltransferase (SABIO-RK enzyme)
Other names: S-adenosyl-L-methionine:23S rRNA (adenine2085-N6)-dimethyltransferase; ErmC' methyltransferase; ermC methylase; ermC 23S rRNA methyltransferase; rRNA:m6A methyltransferase ErmC'; ErmC'; rRNA methyltransferase ErmC'
Class: Transferases > Transferring one-carbon groups > Methyltransferases